HECTD4
Type: protein
Organism: Homo sapiens
Identifier: Q9Y4D8
Protein name: Probable E3 ubiquitin-protein ligase HECTD4

Curated causal relations that act on it:
1. Ub:E2 (complex: E2 conjugating enzyme, Ubiquitin) up-regulates the activity of HECTD4 by ubiquitination.
  Evidence (PMID 34199813; Homo sapiens): The ubiquitination process is mediated sequentially by three classes of enzymes consisting of a Ub-activating enzyme E1, a Ub-conjugating enzyme E2, and a Ub ligase E3. Ub is first activated by E1 in an adenosine 5′-triphosphate (ATP)-dependent manner t
2. DOT1L (Histone-lysine N-methyltransferase, H3 lysine-79 specific) represses the expression of HECTD4 by transcriptional regulation.
  Evidence (PMID 32814769; Homo sapiens, LNCaP cell): Overexpression of DOT1L decreased the expression of HECTD4 and MYCBP2 in LNCaP, C42B, and 22rv1 cells (Supplementary Fig. 5c), suggesting that DOT1L plays a role in repressing these targets either directly or indirectly.
3. MYC (Myc proto-oncogene protein) represses the expression of HECTD4 by transcriptional regulation.
  Evidence (PMID 32814769; Homo sapiens, LNCaP cell): We identified several E3 ligases as strong candidates responsible for AR and MYC protein loss as HECTD4, MYCBP2, and TRIM49. HECTD4 and MYCBP2 target AR and MYC for degradation while TRIM49 appears to promote AR and MYC stability. We have shown that these E3 ligases in turn are directly regulated by MYC. MYC in turn represses the expression of ubiquitin ligases, HECTD4 and MYCBP2 that promote AR and MYC protein degradation, further suppressing MYC and AR in a feed forward loop.